Glycochenodeoxycholic Acid
Rattus norvegicus, Comparative Toxicogenomics Database, MeSH D005999

Glycochenodeoxycholic Acid results in increased expression of mRNA:
- Bcl2a1, Birc5, Nos2 (PMID 15767249)
- Ddit3 (PMID 23300732)

Glycochenodeoxycholic Acid results in increased activity of protein:
- Casp3, Casp8 (PMID 12873810)
- Casp9 (PMID 15767249)

Glycochenodeoxycholic Acid results in increased phosphorylation of protein:
- Mapk1, Mapk3, Mapk8 (PMID 34979142)

Glycochenodeoxycholic Acid affects the localization of protein:
- Cycs (PMID 15767249)

Interactions in context:
- 2-(4-morpholinyl)-8-phenyl-4H-1-benzopyran-4-one inhibits the reaction [AGT protein inhibits the reaction [Glycochenodeoxycholic Acid results in increased activity of CASP3 protein]] (PMID 23300732)
- AGT protein inhibits the reaction [Glycochenodeoxycholic Acid results in increased activity of CASP3 protein] (PMID 23300732)
- AGT protein inhibits the reaction [Glycochenodeoxycholic Acid results in increased expression of DDIT3 mRNA] (PMID 23300732)
- AGT protein results in decreased susceptibility to Glycochenodeoxycholic Acid (PMID 23300732)
- [AGT protein results in increased phosphorylation of and results in increased activity of MAPK1 protein] inhibits the reaction [Glycochenodeoxycholic Acid results in increased activity of CASP3 protein] (PMID 23300732)
- [AGT protein results in increased phosphorylation of and results in increased activity of MAPK3 protein] inhibits the reaction [Glycochenodeoxycholic Acid results in increased activity of CASP3 protein] (PMID 23300732)
- AGTR1 protein promotes the reaction [AGT protein inhibits the reaction [Glycochenodeoxycholic Acid results in increased activity of CASP3 protein]] (PMID 23300732)
- AGTR1 protein promotes the reaction [AGT protein results in decreased susceptibility to Glycochenodeoxycholic Acid] (PMID 23300732)
- candesartan inhibits the reaction [AGT protein inhibits the reaction [Glycochenodeoxycholic Acid results in increased activity of CASP3 protein]] (PMID 23300732)
- Irbesartan inhibits the reaction [AGT protein inhibits the reaction [Glycochenodeoxycholic Acid results in increased activity of CASP3 protein]] (PMID 23300732)
- Losartan inhibits the reaction [AGT protein inhibits the reaction [Glycochenodeoxycholic Acid results in increased activity of CASP3 protein]] (PMID 23300732)
- SB 203580 inhibits the reaction [AGT protein inhibits the reaction [Glycochenodeoxycholic Acid results in increased activity of CASP3 protein]] (PMID 23300732)
- U 0126 inhibits the reaction [AGT protein inhibits the reaction [Glycochenodeoxycholic Acid results in increased activity of CASP3 protein]] (PMID 23300732)
- Valsartan inhibits the reaction [AGT protein inhibits the reaction [Glycochenodeoxycholic Acid results in increased activity of CASP3 protein]] (PMID 23300732)
- 7-hydroxycoumarin inhibits the reaction [Glycochenodeoxycholic Acid results in increased activity of CASP3 protein] (PMID 34979142)
- Scopoletin inhibits the reaction [Glycochenodeoxycholic Acid results in increased activity of CASP3 protein] (PMID 34979142)
- 7-hydroxycoumarin inhibits the reaction [Glycochenodeoxycholic Acid results in increased expression of DDIT3 mRNA] (PMID 34979142)
- Scopoletin inhibits the reaction [Glycochenodeoxycholic Acid results in increased expression of DDIT3 mRNA] (PMID 34979142)
- Glycochenodeoxycholic Acid binds to [GSTA1 protein co-treated with GSTA1 protein] (PMID 3783048)
- Glycochenodeoxycholic Acid binds to [GSTA3 protein co-treated with GSTA1 protein] (PMID 3783048)
- [Glycochenodeoxycholic Acid co-treated with Scopoletin] results in increased expression of HSPA5 mRNA (PMID 34979142)
- 7-hydroxycoumarin inhibits the reaction [Glycochenodeoxycholic Acid results in increased phosphorylation of MAPK1 protein] (PMID 34979142)
- Scopoletin inhibits the reaction [Glycochenodeoxycholic Acid results in increased phosphorylation of MAPK1 protein] (PMID 34979142)
- 7-hydroxycoumarin inhibits the reaction [Glycochenodeoxycholic Acid results in increased phosphorylation of MAPK3 protein] (PMID 34979142)
- Scopoletin inhibits the reaction [Glycochenodeoxycholic Acid results in increased phosphorylation of MAPK3 protein] (PMID 34979142)
- 7-hydroxycoumarin inhibits the reaction [Glycochenodeoxycholic Acid results in increased phosphorylation of MAPK8 protein] (PMID 34979142)
- Scopoletin inhibits the reaction [Glycochenodeoxycholic Acid results in increased phosphorylation of MAPK8 protein] (PMID 34979142)

Effects on cell and tissue processes:
- Glycochenodeoxycholic Acid results in increased apoptotic DNA fragmentation, in Hepatocytes, Cells, Cultured (PMID 9537871)
- Cyclosporine inhibits the reaction [Glycochenodeoxycholic Acid results in increased apoptotic process], in Hepatocytes (PMID 12006578)
- Glycochenodeoxycholic Acid results in increased apoptotic process, in Hepatocytes (PMID 12006578, 16023280, 24742700)
- Glycochenodeoxycholic Acid results in increased apoptotic process, in Liver, Hepatocytes (PMID 16322111)
- Glycochenodeoxycholic Acid results in increased apoptotic process, in Hepatocytes, Cells, Cultured (PMID 9537871)
- idebenone inhibits the reaction [Glycochenodeoxycholic Acid results in increased apoptotic process], in Hepatocytes (PMID 12006578)
- S-Nitroso-N-Acetylpenicillamine inhibits the reaction [Glycochenodeoxycholic Acid results in increased apoptotic process], in Hepatocytes (PMID 12006578)
- spermine nitric oxide complex inhibits the reaction [Glycochenodeoxycholic Acid results in increased apoptotic process], in Hepatocytes (PMID 12006578)
- Sulfasalazine inhibits the reaction [Glycochenodeoxycholic Acid results in increased apoptotic process], in Liver, Hepatocytes (PMID 16322111)
- Ursodeoxycholic Acid affects the reaction [Glycochenodeoxycholic Acid results in increased apoptotic process], in Hepatocytes (PMID 16023280)
- ursodoxicoltaurine inhibits the reaction [Glycochenodeoxycholic Acid results in increased apoptotic process], in Hepatocytes, Cells, Cultured (PMID 9537871)
- [chrysophanic acid results in decreased bile acid and bile salt transport] which results in decreased export of and results in increased abundance of Glycochenodeoxycholic Acid, in Hepatocytes, Cells, Cultured (PMID 28161596)
- [chrysophanic acid results in decreased bile acid and bile salt transport] which results in decreased export of and results in increased abundance of Glycochenodeoxycholic Acid, in Bile (PMID 28161596)
- [Emodin results in decreased bile acid and bile salt transport] which results in decreased export of and results in decreased abundance of Glycochenodeoxycholic Acid, in Hepatocytes, Cells, Cultured (PMID 28161596)
- [Emodin results in decreased bile acid and bile salt transport] which results in decreased export of and results in decreased abundance of Glycochenodeoxycholic Acid, in Bile (PMID 28161596)
- [physcione results in decreased bile acid and bile salt transport] which results in decreased export of and results in increased abundance of Glycochenodeoxycholic Acid, in Hepatocytes, Cells, Cultured (PMID 28161596)
- [physcione results in decreased bile acid and bile salt transport] which results in decreased export of and results in increased abundance of Glycochenodeoxycholic Acid, in Bile (PMID 28161596)
- [acetosulfame affects bile acid metabolic process] which results in decreased abundance of Glycochenodeoxycholic Acid, in Plasma (PMID 35588986)
- [Cholic Acid affects bile acid metabolic process] which results in decreased abundance of Glycochenodeoxycholic Acid, in Jejunum, Gastrointestinal Contents (PMID 35584729)
- [Isoniazid results in increased bile acid metabolic process] which results in increased abundance of Glycochenodeoxycholic Acid, in Liver (PMID 32673658)
- [Saccharin affects bile acid metabolic process] which results in decreased abundance of Glycochenodeoxycholic Acid, in Plasma (PMID 35588986)
- [Tetrachlorodibenzodioxin results in increased bile acid metabolic process] which results in decreased abundance of Glycochenodeoxycholic Acid, in Liver (PMID 28487374)
- [Tetrachlorodibenzodioxin results in increased bile acid metabolic process] which results in decreased abundance of Glycochenodeoxycholic Acid, in Serum (PMID 28487374)
- [Tobramycin affects bile acid metabolic process] which results in decreased metabolism of Glycochenodeoxycholic Acid, in Feces (PMID 36074177)
- [Troglitazone results in decreased bile acid secretion] which results in increased abundance of Glycochenodeoxycholic Acid, in Serum (PMID 29146462)
- 7-hydroxycoumarin inhibits the reaction [[Glycochenodeoxycholic Acid affects reactive oxygen species metabolic process] which results in increased abundance of Reactive Oxygen Species], in Hepatocytes, Cells, Cultured (PMID 34979142)
- Glycochenodeoxycholic Acid affects reactive oxygen species metabolic process, in Hepatocytes, Cells, Cultured (PMID 34979142)
- [Glycochenodeoxycholic Acid affects reactive oxygen species metabolic process] which results in increased abundance of Reactive Oxygen Species, in Hepatocytes, Cells, Cultured (PMID 34979142)
- Scopoletin inhibits the reaction [[Glycochenodeoxycholic Acid affects reactive oxygen species metabolic process] which results in increased abundance of Reactive Oxygen Species], in Hepatocytes, Cells, Cultured (PMID 34979142)
- [Thioacetamide affects regulation of bile acid metabolic process] which results in decreased abundance of Glycochenodeoxycholic Acid, in Liver (PMID 26222700)
- Glycochenodeoxycholic Acid results in decreased regulation of mitochondrial membrane potential, in Hepatocytes (PMID 12006578, 16023280)
- Ursodeoxycholic Acid promotes the reaction [Glycochenodeoxycholic Acid results in decreased regulation of mitochondrial membrane potential], in Hepatocytes (PMID 16023280)
- Glycochenodeoxycholic Acid results in increased response to oxidative stress, in Hepatocytes (PMID 12006578)
- N-(3-(aminomethyl)benzyl)acetamidine inhibits the reaction [Glycochenodeoxycholic Acid results in increased response to oxidative stress], in Hepatocytes (PMID 12006578)
- [Genistein affects steroid metabolic process] which results in decreased abundance of Glycochenodeoxycholic Acid, in Plasma (PMID 39954026)
- [Indomethacin affects steroid metabolic process] which results in increased abundance of Glycochenodeoxycholic Acid, in Urine (PMID 36868495)
